Candidate Homo sapiens genes, from OCR of the figure and alias matching: INSR, AKR1C3, CA1, CASP3, MAP3K14, HPRT1, PDE4D, HMGCR, MMP2, SYK, MGAM, PTOS1, AKT1, BRAF, GSTP1, AKR1C2, GART, SELE, TKT, ACLY, PRKCA, ACP1, TYMS, TREH, TNF, ERBB2, ANPEP, ALDH2, AGTR1, EGFR, NR4A1, PYGM, MMP9, NEU2, ADK, ASNS, PTPN1, CA12, CA13, RAF1, KDR

Caption: CTP network illustrates the multitarget mechanism of CQAs regulating glucose homeostasis. The integrated network (99 nodes, 434 edges) connects six CQA compounds with enriched KEGG pathways and their targets. Analysis identifies AKT1, PEPCK, and INSR as central hubs, highlighting the PI3K/AKT signaling pathway′s role in suppressing gluconeogenesis via PEPCK
Paper: Caffeoylquinic Acids From Lonicera japonica Thunb. as Hypoglycemic Agents: Network Pharmacology and Pharmacological Validation. Yiyi Ye, et al. J Diabetes Res. 2026;2026(NA). PMC13239056, F9
Pathway figure: CTP network illustrates the multitarget mechanism of CQAs regulating glucose homeostasis
